The Transmembrane Anion Transporter Bambusuril (Bambusuril) Family (TC 2.B.34)

Transporter Classification Database family. Class 2: Electrochemical Potential-driven Transporters; subclass 2.B: Nonribosomally synthesized porters.

The Transmembrane Anion Transporter Bambusuril (Bambusuril) Family

Semithiobambus[6]uril is an efficient transmembrane anion transporter. Although all bambusuril analogs (having either O, S or N atoms in their portals) are excellent anion binders, only the sulfur analog is also an effective anion transporter capable of polarizing lipid membranes through selective anion uniport. This notable divergence reflects significant differences in the lipophilic character of the bambusuril analogs (Lang et al. 2017). The order of transport efficiency is: Cl- > Br- > I- > NO3- > HCO3- > ClO4 > SO42-. It may catalyzed anion:anion antiport (Lang et al. 2017). There is a drastic effect on the membrane cholesterol content on anion transport properties of a series of fluorinated bambus[6]urils (Torrisi et al. 2025). Aunimolecular anion channel based on a bambusuril (BU) macrocycle, a well-established anion receptor. The BU structure was expanded by appending various bile acid residues allowing a single molecule to span the membrane. Chloride transport mediated by BUs through lipid bilayers was investigated in liposomes and these studies revealed a surprisingly high dependence of the anion transport activity on the cholesterol content in the liposomal membrane (Torrisi et al. 2025).

These macrocycles (see below) are structurally related to biotinuril macrocycles, which had previously been shown to facilitate the transport of less hydrophilic anions such as chloride and nitrate over more strongly hydrated anions such as bicarbonate and sulfate. Both classes of macrocycles employ CH hydrogen-bond donors on their interior cavities to bind anionic guests within the macrocycle (Davis et al. 2020). The new series of fluorinated bambus[6]urils 31b–d were compared with parent compound 31a (see figure below) in a series of anion transport assays. A chloride/nitrate exchange assay was used to initially assess the transport properties of the compounds. The chloride-sensitive fluorescent dye lucigenin was encapsulated within POPC/cholesterol 70 : 30 LUVs, and the bambusurils were pre-incorporated into the lipid bilayer in a transporter/lipid ratio of 1 : 200. The LUVs were dispersed in NaNO3 solution (225 mM intra- and extra-vesicular), and transport was initiated by a pulse of NaCl (25 mM) into the extra-vesicular solution. The fluorescence of lucigenin was quenched by the influx of chloride into the vesicles allowing the transport process to be monitored. Amongst the series of four compounds, compound 31d proved to be the most effective transporter, facilitating chloride transport via chloride/nitrate exchange. When this assay was repeated using an NaHCO3 solution instead of NaNO3, transport was significantly faster for all four bambusurils. Lisbjerg et al. 2015 attributed this to the high affinity of the macrocycles for chloride and bicarbonate and the ability of the bambusurils to simultaneously complex chloride and bicarbonate, which would facilitate exchange of the anions at the lipid–water interface. The compounds also have exceptionally high affinities for nitrate; e.g. compound 31d has a stability constant of (5 ± 1) × 1011 M−1 with nitrate (added as the tetrabutylammonium salt) in acetonitrile at 30 °C as measured by isothermal titration calorimetry, which may disfavour decomplexation of nitrate and consequently slow the chloride/nitrate exchange process.

Bambus[6]urils 31a–31d.